Ass1 (MGI:MGI:88090)
Organism: Mus musculus
Type: Gene Ontology causal activity model

Other statements:
- Ass1 (located in mitochondrion) [direct assay: PMID 14701727]